Gpr27 (MGI:MGI:1202299)
Organism: Mus musculus
Type: Gene Ontology causal activity model

Annotated activities:
- Gpr27 acts causally upstream of or within positive regulation of insulin secretion involved in cellular response to glucose stimulus [PMID 22253604]
- Gpr27 acts causally upstream of or within positive regulation of phospholipase C-activating G protein-coupled receptor signaling pathway [PMID 22253604]
Other statements:
- Gpr27 (located in plasma membrane) [PMID 22253604]